Pathway figure: Carotenoid Biosynthetic Pathway in Higher Plants.The pathway shows the primary steps found in most plant species
Paper: Regulation of Carotenoid Composition and Shoot Branching in Arabidopsis by a Chromatin Modifying Histone Methyltransferase, SDG8. Christopher I. Cazzonelli, et al. Plant Cell. 2009 Jan;21(1):39-53. PMC2648095, F1
Possible Homo sapiens genes, matched automatically to the figure's text: CCR2, SLC26A4

Caption: Carotenoid Biosynthetic Pathway in Higher Plants.The pathway shows the primary steps found in most plant species. Arabidopsis mutations, ccr2, lut1, lut2, lut5, aba1, and npq1, are shown in italics. βLCY, β-cyclase; βOH, β-hydroxylase; εLCY, ε-cyclase; εOH, ε-hydroxylase; NCED, 9-cis-epoxycarotenoid dioxygenase; NXS, neoxanthin synthase; VDE, violaxanthin deepoxidase; ZE, zeaxanthin epoxidase; Z-ISO, ζ-carotene isomerase.
